sigY to yxlG operon
Bacillus subtilis 168, SubtiWiki

Genes in order:
1. sigY (BSU_38700): RNA polymerase ECF-type sigma factor SigY
2. yxlC (BSU_38690): putative anti-SigY protein
3. yxlD (BSU_38680): unknown
4. yxlE (BSU_38670): unknown
5. yxlF (BSU_38660): ABC transporter (ATP-binding protein)
6. yxlG (BSU_38650): ABC transporter (membrane protein)

Sigma factor: sigY
